Neuro-dynamic QSP model structure
Neuro-Dynamic Quantitative Systems Pharmacology (QSP) model describing Alzheimer’s disease pathophysiology and treatment effects. Youfang Cao, et al. NPJ Syst Biol Appl. 2026;12(NA). PMC13096144, F1

AD pathophysiological mechanisms were incorporated into three interlinked modules: amyloid pathway, tau pathway, and cognitive decline in a staged development process. The model consists of 11 ordinary differential equations (ODEs)
